RutR regulon
Oceanicola granulosus HTCC2516, RegPrecise 3

Biological process: Pyrimidine utilization
Effector: Uracil
Regulator family: TetR
Regulator locus tag: OG2516_10906
Regulog: RutR - Rhodobacterales
Regulator type: Transcription factor
Regulation mode: repressor
Size: 14 genes in 4 operons
Method: comparative genomics reconstruction; positions are relative to the first gene's start codon

Regulated operons:
Operon deoC-ald
  Site: TTTTTACCGGTTGGTCAAAC at -75 (score 5.9)
  deoC (OG2516_07892): Deoxyribose-phosphate aldolase (EC 4.1.2.4)
  ald (OG2516_07897): Aldehyde dehydrogenase (EC 1.2.1.3)
Operon rutR
  Site: ATTTGACCAATCGGTTAAAG at -92 (score 5.5)
  rutR (OG2516_10906): Transcriptional regulator RutR of pyrimidine catabolism, TetR family
Operon pydX-pydA
  Site: ATTTTACCGTTTGATAAAAT at -62 (score 6)
  pydX (OG2516_10926): Pyridine nucleotide-disulphide oxidoreductase associated with reductive pyrimidine catabolism
  pydA (OG2516_10921): Dihydropyrimidine dehydrogenase [NADP+] (EC 1.3.1.2)
Operon pydC-OG2516_10896-OG2516_10891-pydB-RSP_1242-pytA-pytB-pytC-pytD
  Site: CTTTAACCGATTGGTCAAAT at -69 (score 5.6)
  pydC (OG2516_10901): Beta-ureidopropionase (EC 3.5.1.6)
  OG2516_10896: Hypothetical protein
  OG2516_10891: N-carbamoyl-L-amino acid amidohydrolase
  pydB (OG2516_10886): phenylhydantoinase
  RSP_1242 (OG2516_10881): Predicted lyase
  pytA (OG2516_10876): Pyrimidine ABC transporter, ATP-binding protein
  pytB (OG2516_10871): Pyrimidine ABC transporter, permease protein 1
  pytC (OG2516_10866): Pyrimidine ABC transporter, permease protein 2
  pytD (OG2516_10861): Pyrimidine ABC transporter, substrate-binding protein
